Target: PEX11A
Organism: Homo sapiens
Identifier: O75192
Protein name: Peroxisomal membrane protein 11A

Regulation collected from pathway and interaction resources:
1. PPARA (Peroxisome proliferator-activated receptor alpha) induces transcription of PEX11A [ExTRI, GEREDB, NTNU.Curated; PMID 14729975, 16534556, 16567422]
2. PPARG (Peroxisome proliferator-activated receptor gamma) induces transcription of PEX11A [ExTRI, NTNU.Curated; PMID 14729975]
3. Binding partners, no direction known: PEX19 [HPRD, SPIKE; PMID 10704444, 16189514]

Intercellular roles and location: intracellular, transmembrane, transmembrane predicted